ARHGAP26: pathway-derived functional interactions
Reactome functional interaction network. Organism: Homo sapiens.

- ARHGAP26 acts on [activation, catalysis] RHOA.
- ARHGAP26 acts on [catalysis] RAC2, RAC3, RHOB, RHOC, RHOD, RHOJ, RHOQ, RND1, RND2.
- ARHGAP26 is acted on by [catalysis, same complex, shared input] PTK2.
- ARHGAP26 is acted on by [catalysis] PTK2B.